Automatic matches of the figure's words to Homo sapiens gene names (unchecked): RIPK1, XIAP, TLR4, IFNAR1, RIPK3, MLKL
Automatic matches of the figure's words to Mus musculus gene names (unchecked): Ripk1, Xiap, Tlr4, Ifnar1, Ripk3, Mlkl

Caption: Differentiation of monocytes promotes resistance to ripoptosome signaling. As monocytes differentiate to macrophages, the expression of XIAP increases, which promotes resistance to cell death induced by ripoptosome signaling. In addition to XIAP, the p38 MAPK/MK2 pathway also promotes resistance to ripoptosome-induced cell death. Resistance to cell death in highly differentiated macrophages could promote their survival during infection and release of inflammatory cytokines for longer periods.
Paper: Differentiated macrophages acquire a pro-inflammatory and cell death–resistant phenotype due to increasing XIAP and p38-mediated inhibition of RipK1. Dikchha Rijal, et al. J Biol Chem. 2018 Jul 27;293(30):11913-11927. PMC6066316, F8
Pathway figure: Differentiation of monocytes promotes resistance to ripoptosome signaling
